Organism: Homo sapiens

Regulation collected from pathway and interaction resources:
NEDD4 (E3 ubiquitin-protein ligase NEDD4) activates [this gene product] [BioGRID, HINT, Lit-BM-17, SIGNOR, SPIKE; PMID 17116753, 21765395, 33961781, 15231748, 19953087]
ITCH (E3 ubiquitin-protein ligase Itchy homolog) inhibits [this gene product] [HINT, SIGNOR; PMID 22009753, 33961781]
MYC (Myc proto-oncogene protein) inhibits [this gene product] [SPIKE; PMID 17093053]
Signalling regulators without a cited paper, each activates [this gene product]: GGA3 [Wang]
AR (Androgen receptor) regulates transcription of [this gene product] [HTRIdb; PMID 20610535]
STAT6 (Signal transducer and activator of transcription 6) regulates transcription of [this gene product] [PAZAR; PMID 21828071]
Binding partners, no direction known: ANKRD13A [HPRD, SPIKE; PMID 15231748]; DCUN1D1 [HPRD, SPIKE; PMID 15231748]; EPN1 [HPRD, SPIKE; PMID 15231748]; EPN3 [HPRD, SPIKE; PMID 15231748]; EPS15 [HPRD, SPIKE; PMID 15231748]; HEY1 [HPRD, SPIKE; PMID 15231748]; HEYL [HPRD, SPIKE; PMID 15231748]; NEDD4L [HINT, HPRD, SPIKE; PMID 33961781, 15231748]; RNF168 [HPRD, SPIKE; PMID 15231748]; SMURF2 [HPRD, InnateDB, SPIKE; PMID 15231748]; TNFAIP3 [HINT, HPRD, Lit-BM-17, SPIKE; PMID 22733818, 15231748]; TOM1L2 [HPRD, SPIKE; PMID 15231748]; UBA52 [HPRD, SPIKE; PMID 15231748]; USP13 [HPRD, SPIKE; PMID 15231748]; WWP1 [HPRD, SPIKE; PMID 15231748, 16713569]

Intercellular roles and location: intracellular, transmembrane

Target: LAPTM5
Identifier: Q13571
Protein name: Lysosomal-associated transmembrane protein 5